Biosynthetic pathway of caffeic acid and its metabolic regulation
Heterologous production of caffeic acid in microbial hosts: current status and perspectives. Yuanzi Li, et al. Front Microbiol. 2025;16(NA). PMC12069361, F1

The biosynthetic pathway of caffeic acid and its metabolic regulation. G6P, glucose-6-phosphate; F6P, fructose-6-phosphate; F1,6BP, fructose 1,6-biphosphate; PEP, phosphoenolpyruvate; Pyr, pyruvate; Ac-CoA, acetyl-CoA; TCA tricarboxylic acid cycle; Ru5P, ribulose 5-phosphate; R5P, ribose-5-phosphate; X5P, xylulose-5-phosphate; S7P, sedoheptulose 7-phosphate; G3P, glyceraldehyde 3-phosphate; E4P, erythrose-4-phosphate; DAHP, 3-deoxy-d-arabinoheptulosonic acid-7-phosphate; DHQ, 3-dehydroquinate; DHS, 3-dehydroshikimate; SHIK, shikimate; S3P, shikimate 3-phosphate; EPSP, 5-enolpyruvyl-shikimate 3-phosphate; CHA, chorismic acid; PPA, prephenate; 4HPP, p-hydroxyphenylpyruvate; l-Phe, l-phenylalanine; l-Tyr, l-tyrosine; l-Trp, l-tryptophan; PAC, hydroxy-acetaldehyde; AroF, AroG, AroH, Aro3p, and Aro4p, 3-deoxy-d-arabinoheptulosonic acid-7-phosphate synthetase; AroB, 3-dehydroquinate synthetase; AroD, 3-dehydroquinate dehydratase; AroE, shikimate dehydrogenase; AroL and AroK, shikimate kinase; AroA, 5-enolpyruvyl-shikimate 3-phosphate synthetase; Aro1p, pentafunctional enzyme; AroC and Aro2p, chorismic acid synthetase; Aro7p, prephenate mutase; TyrA and Tyr1p, prephenate dehydrogenase; PheA and Pha2p, prephenate dehydratase; TyrB, Aro8p and Aro9p, aromatic aminotransferase; PAL, phenylalanine ammonia-lyase; C4H, cinnamate-4-hydroxylase; TAL, tyrosine ammonia-lyase; C3H, p-coumarate-3-hydroxylase; CPR, cytochrome P450 reductase; 4HPA3H, 4-hydroxyphenylacetate 3-hydroxylase; CYP199A2, cytochrome P450 CYP199A2; 4CL, 4-coumarate-CoA ligase

Automatic matches of the figure's words to Homo sapiens gene names (unchecked): PAEP, PREP, PTPN22, LNCAROD, DHPS, PIEZO1, SHPK, TCFL5, PPY, PAM, LRIT1, SHCBP1, TALDO1, LRSAM1, POR
